SH3GLB1, SH3-domain GRB2-like endophilin B1 (Homo sapiens)
==========================================================

Lipid-related gene in the LIPID MAPS Proteome Database (LMP002484). Gene ID 51100. UniProt Q9Y371.

Synonyms: Bif-1; PPP1R70; dJ612B15.2
Map Location: 1p22
Summary: This gene encodes a SRC homology 3 domain-containing protein. The encoded protein interacts with the proapoptotic member of the Bcl-2 family, Bcl-2-associated X protein (Bax) and may be involved in regulating apoptotic signaling pathways. This protein may also be involved in maintaining mitochondrial morphology. Alternate splicing results in multiple transcript variants. [provided by RefSeq, Sep 2011]
Function: May be required for normal outer mitochondrial membrane dynamics. Required for coatomer-mediated retrograde transport in certain cells. May recruit other proteins to membranes with high curvature. May promote membrane fusion. {ECO
Ptm: Phosphorylated at Thr-145 by CDK5; this phosphorylation is required for autophagy induction in starved neurons and facilitates homodimerization.
Similarity: Belongs to the endophilin family.
Similarity: Contains 1 BAR domain. {ECO
Similarity: Contains 1 SH3 domain. {ECO
Subcellular Location: Cytoplasm . Golgi apparatus membrane ; Peripheral membrane protein . Mitochondrion outer membrane ; Peripheral membrane protein . Note=Association with the Golgi apparatus depends on the cell type.
Subunit: Binds DNM1, HTT, AMPH, BIN1 and ARFGAP1 (By similarity). Homodimer, and heterodimer with SH3GLB2. Binds BAX. Induction of apoptosis augments BAX binding.
Tissue Specificity: Highly expressed in heart, skeletal muscle, kidney and placenta. Detected at lower levels in brain, colon, thymus, spleen, liver, small intestine, lung and peripheral blood leukocytes. {ECO
KEGG pathways: Endocytosis
GO function: fatty acid binding (IEA); identical protein binding (IPI); lysophosphatidic acid acyltransferase activity (IEA); protein homodimerization activity (IPI)
GO process: apoptotic process (IEA); phosphatidic acid biosynthetic process (IEA); positive regulation of protein insertion into mitochondrial membrane involved in apoptotic signaling pathway (IEA); positive regulation of protein oligomerization (IDA); protein oligomerization (IDA); 'de novo' posttranslational protein folding (IEA)
GO component: cytoplasm (IDA); extracellular vesicular exosome (IDA); Golgi apparatus (IEA); mitochondrial outer membrane (IEA); protein complex (IEA)
Domains: Arfaptin homology (AH) domain/BAR domain; BAR domain; Endophilin-B1; SH3_domain